# 7-chloro-L-tryptophan 6-halogenase
EC 1.14.19.60
Class: Oxidoreductases > Acting on paired donors, with incorporation or reduction of molecular oxygen > With oxidation of a pair of donors resulting in the reduction of O2 to two molecules of water
Systematic name: 7-chloro-L-tryptophan:FADH2 oxidoreductase (6-halogenating)
Also called: ktzR (gene name)

[Reaction]
7-chloro-L-tryptophan + FADH2 + chloride + O2 + H+ = 6,7-dichloro-L-tryptophan + FAD + 2 H2O

[Reactions in KEGG]
7-Chloro-L-tryptophan + FADH2 + Cl- + Oxygen + H+ <=> 6,7-Dichloro-L-tryptophan + FAD + 2 H2O (R12034)

[Substrates]
7-chloro-L-tryptophan; FADH2; chloride; O2; H+

[Products]
6,7-dichloro-L-tryptophan; FAD; H2O

[Comment]
An FAD-dependent halogenase. The enzyme, characterized from the bacterium Kutzneria sp. 744, works in tandem with EC 1.14.19.9, tryptophan 7-halogenase, (ktzQ) to generate 6,7-dichloro-L-tryptophan, which is incorporated as a pyrroloindoline in the kutznerides family of natural products. It has a 120-fold preference for 7-chloro-L-tryptophan over L-tryptophan as substrate.

[Orthologs]
7-chloro-L-tryptophan 6-halogenase (ktzR, K22695)

[History]
EC 1.14.19.60 created 2018

[References]
Heemstra JR Jr and Walsh CT. Tandem action of the O2- and FADH2-dependent halogenases KtzQ and KtzR produce 6,7-dichlorotryptophan for kutzneride assembly. J Am Chem Soc 130:14024-5 (2008) PMID:18828589
